RHEA:80431: 3-nitrobenzyl alcohol + O2 = 3-nitrobenzaldehyde + H2O2

Left side:
- 3-nitrobenzyl alcohol: CHEBI:191016; formula C7H7NO3, charge 0; SMILES O=[N+]([O-])c1cccc(CO)c1
- O2 [dioxygen]: CHEBI:15379; formula O2, charge 0; SMILES O=O
Right side:
- 3-nitrobenzaldehyde: CHEBI:231487; formula C7H5NO3, charge 0; SMILES O=Cc1cccc([N+](=O)[O-])c1
- H2O2 [hydrogen peroxide]: CHEBI:16240; formula H2O2, charge 0; SMILES OO
Reaction SMILES (left to right): O=[N+]([O-])C1=CC=CC(CO)=C1.O=O>>[H]C(=O)C1=CC([N+](=O)[O-])=CC=C1.[H]OO[H]
Status: approved, chemically balanced.
Gene Ontology function: GO:0047682 aryl-alcohol oxidase activity
Specific form of: an aromatic primary alcohol + O2 = an aromatic aldehyde + H2O2 (RHEA:17541)

Literature: PMID:10809692
